Cholesterol biosynthesis in Sus scrofa (Pig)

Class: Steroid biosynthesis

Member: Methylsterol monooxygenase 1, gene MSMO1, UniProt Q6UGB2, EC 1.14.18.9
  4,4-dimethyl-5alpha-cholest-7-en-3beta-ol + 6 Fe(II)-[cytochrome b5] + 3 O2 + 5 H(+) => 4alpha-carboxy-4beta-methyl-5alpha-cholest-7-ene-3beta-ol + 6 Fe(III)-[cytochrome b5] + 4 H2O [RHEA:55220]
  4,4-dimethyl-5alpha-cholesta-8,24-dien-3beta-ol + 6 Fe(II)-[cytochrome b5] + 3 O2 + 5 H(+) => 4beta-methylzymosterol-4alpha-carboxylate + 6 Fe(III)-[cytochrome b5] + 4 H2O [RHEA:55244]
  4alpha-methylzymosterol + 6 Fe(II)-[cytochrome b5] + 3 O2 + 5 H(+) => 4alpha-carboxyzymosterol + 6 Fe(III)-[cytochrome b5] + 4 H2O [RHEA:47056]
  4alpha-methyl-5alpha-cholest-7-en-3beta-ol + 6 Fe(II)-[cytochrome b5] + 3 O2 + 5 H(+) => 4alpha-carboxy-5alpha-cholest-7-en-3beta-ol + 6 Fe(III)-[cytochrome b5] + 4 H2O [RHEA:62768]
  4,4-dimethyl-5alpha-cholest-8-en-3beta-ol + 6 Fe(II)-[cytochrome b5] + 3 O2 + 5 H(+) => 4alpha-carboxy-4beta-methyl-5alpha-cholest-8-en-3beta-ol + 6 Fe(III)-[cytochrome b5] + 4 H2O [RHEA:62776]
  4alpha-methyl-5alpha-cholest-8-en-3beta-ol + 6 Fe(II)-[cytochrome b5] + 3 O2 + 5 H(+) => 4alpha-carboxy-5alpha-cholest-8-ene-3beta-ol + 6 Fe(III)-[cytochrome b5] + 4 H2O [RHEA:62780]
  Cofactors: Fe cation
  Location: Endoplasmic reticulum membrane; Multi-pass membrane protein
  Function: Catalyzes the three-step monooxygenation required for the demethylation of 4,4-dimethyl and 4alpha-methylsterols, which can be subsequently metabolized to cholesterol.
  Evidence for the pathway: by similarity
